# ferredoxin-nitrite reductase
KEGG ortholog K00366
Symbol: nirA
EC: 1.7.7.1

Reactions catalysed
  Ammonia + 2 H2O + 6 Oxidized ferredoxin <=> Nitrite + 6 Reduced ferredoxin + 6 H+ (R00790)

Pathways
  Nitrogen metabolism (map00910)
  Metabolic pathways (map01100)
  Microbial metabolism in diverse environments (map01120)
  Nitrogen cycle (map01310)

Modules
  Assimilatory nitrate reduction, nitrate => ammonia (M00531)

Functional classification
  Enzymes > 1. Oxidoreductases > 1.7  Acting on other nitrogenous compounds as donors > 1.7.7  With an iron-sulfur protein as acceptor > 1.7.7.1  ferredoxin---nitrite reductase

Genes in model organisms
  Arabidopsis thaliana (thale cress): NIR1
  Oryza sativa japonica (Japanese rice): 4326014, 4330835
  Synechocystis sp. PCC 6803: nirA

Cross-references
  COG: COG0155
  GO: 0048307

References
  Takahashi M et al. Nitrite reductase gene enrichment improves assimilation of NO(2) in Arabidopsis. Plant Physiol 126:731-41 (2001) doi:10.1104/pp.126.2.731
